Organism: Xanthomonas campestris pv. campestris (strain ATCC 33913 / DSM 3586 / NCPPB 528 / LMG 568 / P 25)

Sub-pathway: malonyl-CoA from acetyl-CoA
Step 1 of 1: Acetyl-coenzyme A carboxylase carboxyl transferase subunit alpha, gene accA (XCC1357), UniProt Q8PAW9, EC 2.1.3.15
  N(6)-carboxybiotinyl-L-lysyl-[protein] + acetyl-CoA = N(6)-biotinyl-L-lysyl-[protein] + malonyl-CoA [RHEA:54728]
  Location: Cytoplasm
  Function: Component of the acetyl coenzyme A carboxylase (ACC) complex. First, biotin carboxylase catalyzes the carboxylation of biotin on its carrier protein (BCCP) and then the CO(2) group is transferred by the carboxyltransferase to acetyl-CoA to form malonyl-CoA.
  Evidence for the pathway: by sequence model
Step 1 of 1: Acetyl-coenzyme A carboxylase carboxyl transferase subunit beta, gene accD (XCC2540), UniProt Q8P7S1, EC 2.1.3.15
  N(6)-carboxybiotinyl-L-lysyl-[protein] + acetyl-CoA = N(6)-biotinyl-L-lysyl-[protein] + malonyl-CoA [RHEA:54728]
  Cofactors: Zn(2+)
  Location: Cytoplasm
  Evidence for the pathway: by sequence model

Pathway: malonyl-CoA biosynthesis (lipid metabolism) in Xanthomonas campestris pv. campestris (strain ATCC 33913 / DSM 3586 / NCPPB 528 / LMG 568 / P 25).
